# tpa-1

Organism: Caenorhabditis elegans
Source: iPTMnet
Note: the organism is that of the substrates

Substrates (phosphorylation sites) (1):
- mlk-1 (Mitogen-activated protein kinase kinase kinase mlk-1): S355 (UniProt); PMID 20008556
